Organism: Listeria monocytogenes serotype 4b (strain CLIP80459)

Sub-pathway: UMP from uracil
Step 1 of 1: Uracil phosphoribosyltransferase, gene upp (Lm4b_02507), UniProt C1KYV5, EC 2.4.2.9
  UMP + diphosphate = 5-phospho-alpha-D-ribose 1-diphosphate + uracil [RHEA:13017]
  Cofactors: Mg(2+)
  Regulation: Allosterically activated by GTP.
  Evidence for the pathway: by sequence model

Sub-pathway: UMP from uridine
Step 1 of 1: Uridine kinase, gene udk (Lm4b_01507), UniProt C1KVE4, EC 2.7.1.48
  uridine + ATP = UMP + ADP + H(+) [RHEA:16825]
  cytidine + ATP = CMP + ADP + H(+) [RHEA:24674]
  Location: Cytoplasm
  Evidence for the pathway: by sequence model

Pathway: UMP biosynthesis via salvage pathway (pyrimidine metabolism) in Listeria monocytogenes serotype 4b (strain CLIP80459).
